Organism: Methanocorpusculum labreanum (strain ATCC 43576 / DSM 4855 / Z)

Member: 3-phosphoshikimate 1-carboxyvinyltransferase, gene aroA (Mlab_1650), UniProt A2SU05, EC 2.5.1.19
  3-phosphoshikimate + phosphoenolpyruvate => 5-O-(1-carboxyvinyl)-3-phosphoshikimate + phosphate [RHEA:21256]
  Location: Cytoplasm
  Evidence for the pathway: by sequence model

Pathway: chorismate biosynthesis (metabolic intermediate biosynthesis) in Methanocorpusculum labreanum (strain ATCC 43576 / DSM 4855 / Z).
